Transcription factor: DDB1 (damage specific DNA binding protein 1)
Species: Homo sapiens
Database: TRRUST v2
Content: regulatory links found by sentence-based text mining and checked by hand

Targets, direction not stated (1):
- CDKN2A (cyclin dependent kinase inhibitor 2A): PMID 19208841
